Pathway figure: OLA synthesis pathway and a detailed view of its binding site
Paper: In vitro repositioning therapy with olaparib, temozolomide and oxaliplatin in glioblastoma cell lines: U118, U87, U251, H4 and human fibroblasts. Anna Zając-Grabiec, et al. Pharmacol Rep. 2025 Sep 3;77(6). PMC12647329, F1

Caption: OLA synthesis pathway and a detailed view of its binding site. (A) Resynthesis of OLA and optimization of the first step of synthesis using different coupling agents, with conversion rates evaluated by HPLC. Reagents and conditions: i: N-boc-piperazine, TBTU, TEA, DMF, 24 h, room temperature, ii: HCl (aq), ethanol, iii: cyclopropanecarbonyl chloride, TEA, DCM, 30 min., 0 °C. 2-Fluoro-5-((4-oxo-3,4-dihydrophthalazin-1-yl)methyl)benzoic acid (1) was commercially available. (B) A detailed view of the OLA binding site and its interactions with key amino acids within the human PARP1 catalytic domain (PDB: 7KK4). The figure uses yellow dashed lines to indicate hydrogen bonds and green dashed lines to show aromatic interactions. OLA – olaparib; TBTU – 2-(1 H-benzotriazole-1-yl)-1,1,3,3-tetramethylaminium tetrafluoroborate; TEA – triethylamine; DMF – dimethylformamide; DCM – dichloromethane
